Curated chemical-gene interactions, Comparative Toxicogenomics Database
Organism: Mus musculus

Interactions in context:
- the compound inhibits the reaction [Ozone results in increased expression of IL1B mRNA] (PMID 18926814)
- the compound inhibits the reaction [Ozone results in increased expression of IL6 mRNA] (PMID 18926814)
- the compound inhibits the reaction [Ozone results in increased expression of PTGS2 mRNA] (PMID 18926814)

Compound: indole-5-carboxamide (MeSH C514526)
